Receptor: crm-1
Organism: Caenorhabditis elegans

Ligands in cell-cell communication lists:
- dbl-1 (Protein dbl-1): listed by Armingol 2022; TGF-B signaling; secreted; BMP5 to TGF-B-R; literature supported